Organism: Escherichia coli K-12
EC: 1.3.1.28

Function:
Involved in oxidoreductase activity. 2,3-dihydro-2,3-dihydroxybenzoate + NAD(+) = 2,3-dihydroxybenzoate + NADH.

Reactions catalysed:
(2S,3S)-2,3-dihydroxy-2,3-dihydrobenzoate + NAD => 2,3-Dihydroxybenzoic acid + NADH + Hydrogen Ion

Enzyme or complex: oxidoreductase (entA) (2,3-dihydro-2,3-dihydroxybenzoate dehydrogenase, entA, UniProt P15047)